EC 2.4.2.4: thymidine phosphorylase (BRENDA) (part 9 of 13)
Reaction: thymidine + phosphate = thymine + 2-deoxy-alpha-D-ribose 1-phosphate

Protein in Escherichia coli: studied in [Barbas 1991, Schwartz 1978, Zimmerman 1964b, Krenitsky 1982, Finnis 1993, Rick 1999, Focher 2001, McNally 2003, Liekens 2004, Reigan 2005, Panova 2004, Kalman 2005, Liekens 2006, Hatano 2008, Pomeisl 2008a, Reigan 2008, Pomeisl 2007, Jain 2010, Khan 2009, Bronckaers 2009b, Panova 2008b, Marak 2011, Serra 2011, Rajabi 2011, Ding 2011]; studied in [Javaid 2015, Shahzad 2014, Xiong 2014, Serra 2013, Taha 2016]; K12 [Cook 1987, Walter 1990]; strain W, ATCC 9637 [Voytek 1975]; deoA (P07650) [Mendieta 2004, Panova 2007, Petaccia 2016, Korol 2023, Shahzad 2020, Petaccia 2021, Cui 2023, Javaid 2020, Mumtaz 2025]; recombinant [Gbaj 2006]; ppnP (P0C037) [Javaid 2017, Uddin 2018, Iftikhar 2018, Shahzad 2019, Zaman 2019a, Taha 2020, Bera 2016, Javaid 2019]
Reaction and mechanism in Escherichia coli: thymidine + phosphate = thymine + 2-deoxy-alpha-D-ribose 1-phosphate (ordered sequential reaction mechanism, phosphate is the first substrate to bind to and deoxyribose the last product to dissociate from the enzyme) [Schwartz 1978]; thymidine + phosphate = thymine + 2-deoxy-alpha-D-ribose 1-phosphate (mechanism) [Krenitsky 1982, Rick 1999]; thymidine + phosphate = thymine + 2-deoxy-alpha-D-ribose 1-phosphate (SN2-type catalytic mechanism) [Jain 2010]
Natural substrates and products in Escherichia coli: thymine + 2-deoxy-D-ribose 1-phosphate -> thymidine + phosphate (enzyme also catalyzes the nucleoside deoxyribosyltransferase reaction with pyrimidine deoxyribonucleosides, ec2.4.2.6) [Zimmerman 1964b]; thymine + 2-deoxy-D-ribose 1-phosphate -> thymidine + phosphate [Finnis 1993, Focher 2001]; thymidine + phosphate -> thymine + 2-deoxy-alpha-D-ribose 1-phosphate [Jain 2010, Javaid 2015, Shahzad 2014, Petaccia 2016, Xiong 2014, Serra 2013, Korol 2023, Shahzad 2020, Petaccia 2021, Cui 2023, Mumtaz 2025]; thymidine + phosphate <=> thymine + 2-deoxy-alpha-D-ribose 1-phosphate [Bronckaers 2009b, Panova 2008b, Javaid 2020]; thymine + 2-deoxy-alpha-D-ribose 1-phosphate <=> thymidine + phosphate [Taha 2016, Javaid 2017, Uddin 2018, Iftikhar 2018, Shahzad 2019, Zaman 2019a, Taha 2020, Bera 2016, Javaid 2019]; uracil + 2-deoxy-alpha-D-ribose 1-phosphate <=> 2'-deoxyuridine + phosphate [Zaman 2019a]
Substrates and products in Escherichia coli: thymidine + phosphate <=> thymine + 2-deoxy-D-ribose 1-phosphate (in the reverse reaction only alpha-D-2-deoxyribose 1-phosphate is accepted as substrate) [Barbas 1991]; no substrate: deoxycytidine [Schwartz 1978]; specific for deoxyribonucleosides [Schwartz 1978]; purine deoxyribonucleosides and ribonucleosides are not cleaved [Schwartz 1978]; thymidine + arsenate -> ? [Schwartz 1978]; thymidine + phosphate -> thymine + 2-deoxy-D-ribose 1-phosphate [Schwartz 1978, Zimmerman 1964b, Finnis 1993, Focher 2001, Liekens 2004, Reigan 2005, Panova 2004, Panova 2007, Gbaj 2006, Kalman 2005, Liekens 2006]; the enzyme in some tissues also catalyzes deoxyribonucleosyltransferase reaction of the type catalyzed by EC 2.4.2.6: 2-deoxy-D-ribosyl-base1 + base2 = 2-deoxy-D-ribosyl-base2 + base1 [Zimmerman 1964b]; thymidine + phosphate <=> thymine + 2-deoxy-D-ribose 1-phosphate [Rick 1999, Pomeisl 2008a]; 2'-deoxythymidine + phosphate -> thymine + 2-deoxy-D-ribose 1-phosphate [Mendieta 2004]; thymidine + phosphate -> thymine + 2-deoxy-D-ribose 1-phosphate (SN1 mechanism for the phosphorolysis reaction, relevant interaction between the His85 imidazole ring and the O2 of thymidine suggesting that this highly conserved residue could play an important role in the catalytic mechanism of TPase) [Mendieta 2004]; deoxythymidine + phosphate -> thymine + 2-deoxy-D-ribose 1-phosphate [Liekens 2004]; 5-nitro-2'-deoxyuridine + phosphate -> 5-nitrouracil + 2-deoxy-D-ribose 1-phosphate [Reigan 2005, Gbaj 2006, Reigan 2008]; 4-thiothymidine + phosphate -> 4-thiothymine + 2-deoxy-D-ribose 1-phosphate [Panova 2004, Panova 2007]; 1-(2',6'-dideoxy-alpha-L-lyxo-hexafuranosyl)thymine + phosphate -> ? [Panova 2007]; 1-(2',6'-dideoxy-alpha-L-lyxohexafuranosyl)thymine + phosphate -> thymine + 2,6-dideoxy-L-lyxohexafuranose 1-phosphate [Panova 2007]; 1-(2',6'-dideoxy-beta-D-ribo-hexafuranosyl)thymine + phosphate -> ? [Panova 2007]; 1-(2',6'-dideoxy-beta-D-ribohexafuranosyl)thymine + phosphate -> ? [Panova 2007]; 1-(2',6'-dideoxy-beta-D-ribohexafuranosyl)thymine + phosphate -> thymine + 2,6-dideoxy-D-ribohexafuranose 1-phosphate [Panova 2007]; 2'-deoxyuridine + phosphate -> ? [Panova 2007]; 3'-amino-3'-deoxythymidine + phosphate -> ? [Panova 2007]; 3'-amino-3'-deoxythymidine + phosphate -> ? (at pH 8.0) [Panova 2007]; 3'-deoxy-2',3'-didehydrothymidine + phosphate -> ? [Panova 2007]; 3'-deoxy-2',3'-didehydrothymidine + phosphate -> thymine + 2,3-dideoxy-2,3-didehydro-D-ribose 1-phosphate [Panova 2007]
Substrates and products in Escherichia coli: 4-thiothymidine + phosphate -> ? [Panova 2007]; 5'-amino-5'-deoxythymidine + phosphate -> ? [Panova 2007]; 5'-amino-5'-deoxythymidine + phosphate -> thymine + 2,5-dideoxy-5-amino-D-ribose 1-phosphate [Panova 2007]; 5'-chloro-5'-deoxythymidine + phosphate -> ? [Panova 2007]; 5'-deoxythymidine + phosphate -> ? [Panova 2007]; 5'-deoxythymidine + phosphate -> thymine + 2,5-dideoxy-D-ribose 1-phosphate [Panova 2007]; 3'-amino-3'-deoxythymidine is not a thymidine phosphorylase substrate at pH 6.5, no activity with uridine and methyluridine [Panova 2007]; 1-[(2R,3R,4S,5R)-3,4-dihydroxy-5-(hydroxymethyl)tetrahydrofuran-2-yl]pyrimidine-2,4(1H,3H)-dione + phosphate -> ? (56% conversion after one h) [Hatano 2008]; 1-[(2R,4S,5R)-5-(aminomethyl)-4-hydroxytetrahydrofuran-2-yl]-5-methylpyrimidine-2,4(1H,3H)-dione + phosphate -> ? (11% conversion after one h) [Hatano 2008]; 1-[(2R,4S,5R)-5-(hydroxymethyl)-4-sulfanyltetrahydrofuran-2-yl]-5-methylpyrimidine-2,4(1H,3H)-dione + phosphate -> ? (0.76% conversion after one h) [Hatano 2008]; 1-[(2R,4S,5S)-4-hydroxy-5-(sulfanylmethyl)tetrahydrofuran-2-yl]-5-methylpyrimidine-2,4(1H,3H)-dione + phosphate -> ? (39% conversion after one h) [Hatano 2008]; 1-[(2R,4S,5S)-5-(chloromethyl)-4-hydroxytetrahydrofuran-2-yl]-5-methylpyrimidine-2,4(1H,3H)-dione + phosphate -> ? (24% conversion after one h) [Hatano 2008]; 3'-deoxythymidine + phosphate -> thymine + 2,3-dideoxy-D-ribose 1-phosphate (3.2% conversion after one h) [Hatano 2008]; 3'-thiothymidine + phosphate -> thymine + 3-thio-2,3-dideoxy-D-ribose 1-phosphate (0.76% conversion after 1 h) [Hatano 2008]; 4'-thiothymidine + phosphate -> ? (3.8% conversion after one h) [Hatano 2008]; 5'-amino-5'-deoxythymidine + phosphate -> thymine + 5-amino-2,5-dideoxy-D-ribose 1-phosphate (11% conversion after 1 h) [Hatano 2008]; 5'-chloro-5'-deoxythymidine + phosphate -> thymine + 5-chloro-2,5-dideoxy-D-ribose 1-phosphate (24% conversion after 1 h) [Hatano 2008]; 5'-deoxythymidine + phosphate -> thymine + 2,5-dideoxy-D-ribose 1-phosphate (68% conversion after one h) [Hatano 2008]; 5'-thiothymidine + phosphate -> thymine + 5-thio-2,5-dideoxy-D-ribose 1-phosphate (39% conversion after 1 h) [Hatano 2008]; 6-azathymidine + phosphate -> uracil + deoxyribose-1-phosphate (5.4% conversion after one h) [Hatano 2008]; no activity with 3'beta-thymidine, 4'-thio-1'-alpha-thymidine, 1-[[2-hydroxy-1-(hydroxymethyl)ethoxy]methyl]thymine, 5-methyl-2-pyrimidinone nucleoside, and deoxycytidine [Hatano 2008]
Substrates and products in Escherichia coli: thymidine + phosphate -> thymine + 2-deoxy-D-ribose 1-phosphate (86% conversion after one h) [Hatano 2008]; uracil + phosphate -> uracil + ribose 1-phosphate (88% conversion after one h) [Hatano 2008]; uridine + phosphate -> uracil + D-ribose 1-phosphate (56% conversion after 1 h) [Hatano 2008]; the 3'-OH group is important for nucleotide binding, substrate analogues and substrate specificity, overview [Panova 2008b]; thymidine + phosphate <=> thymine + 2-deoxy-alpha-D-ribose 1-phosphate (substrate binding induces domain movement, which leads to the closed conformation of the active site and initiates phosphorylation, molecular dynamic simulation, overview) [Panova 2008b]; 2'-deoxyuridine + phosphate -> uracil + 2-deoxy-D-ribose 1-phosphate [Serra 2013]; 5'-deoxyuridine + phosphate -> uracil + 5-deoxy-D-ribose 1-phosphate [Serra 2013]; no activity with arabinosyluracil and 2',3'-dideoxyuridine [Serra 2013]; uridine + phosphate -> uracil + D-ribose 1-phosphate [Serra 2013]; the pyrimidine moiety of thymidine is involved in making hydrogen bonds with the side chains of residues Arg171, Ser186, Lys190, while the deoxyribose moiety form hydrogen bond with a co-crystallized water molecule. The phosphate ion shows hydrogen bonding with Lys84, Ser95, Ser113, and a water molecule [Javaid 2017]; 5-fluorouracil + 2-deoxy-alpha-D-ribose 1-phosphate -> 5-fluoro-2'-deoxyuridine + phosphate [Petaccia 2021]
Inhibitors (-) in Escherichia coli: ribose 1-phosphate (competitive) [Schwartz 1978]; SO42- (inhibition reversed by phosphate) [Zimmerman 1964b]; photoinactivation in presence of thymine, thymidine and some halogenated analogs [Voytek 1975]; NSC 122612 (0.12 mM, 27% inhibition) [McNally 2003]; NSC 19791 (0.89 mM, 14% inhibition) [McNally 2003]; NSC 23145 (0.105 mM, 23% inhibition) [McNally 2003]; NSC 298251 (0.1 mM, 30% inhibition) [McNally 2003]; NSC 3056 (0.089 mM, 24% inhibition) [McNally 2003]; NSC 309091 (0.13 mM, 21% inhibition) [McNally 2003]; NSC 357688 (0.09 mM, 28% inhibition) [McNally 2003]; NSC 43275 (0.106 mM, 16% inhibition) [McNally 2003]; NSC 6487 (0.089 mM, 6% inhibition) [McNally 2003]; NSC 65043 (0.093 mM, 84% inhibition, linear competitive) [McNally 2003]; NSC 659977 (0.134 mM, 60% inhibition) [McNally 2003]; NSC 81031 (0.93 mM, 15% inhibition) [McNally 2003]; 5'-O-trityl-inosine (i.e. KIN59, IC50: 0.044 mM, noncompetitively inhibits, when thymidine or phosphate is the variable substrate. Suppresses thymidine phosphorylase-triggered angiogenesis via a noncompetitive mechanism of action) [Liekens 2004]; KIN56 (IC50: 0.232 mM) [Liekens 2004]; 5-bromo-6-[(2'-nitroimidazol-1'-yl)methyl]uracil (IC50: 0.0244 mM) [Reigan 2005]; 5-bromo-6-[(4'-nitroimidazol-1'-yl)methyl]uracil (IC50: 0.0066 mM) [Reigan 2005]; 5-chloro-6-[(2'-nitroimidazol-1'-yl)methyl]uracil (IC50: 0.0217 mM) [Reigan 2005]; 5-chloro-6-[(4'-nitroimidazol-1'-yl)methyl]uracil (IC50: 0.007 mM) [Reigan 2005]; 6-[(2'-aminoimidazol-1'-yl)methyl]-5-bromouracil (IC50: 0.0000187 mM) [Reigan 2005]; 6-[(2'-aminoimidazol-1'-yl)methyl]-5-chlorouracil (IC50: below 0.0000206 mM) [Reigan 2005]; 6-[(2'-aminoimidazol-1'-yl)methyl]uracil (IC50: 0.00056 mM) [Reigan 2005]; 6-[(2'-nitroimidazol-1'-yl)methyl]uracil (IC50: 0.0024 mM) [Reigan 2005]; 6-[(4'-aminoimidazol-1'-yl)methyl]-5-bromouracil (IC50: 0.00065 mM) [Reigan 2005]; 6-[(4'-aminoimidazol-1'-yl)methyl]-5-chlorouracil (IC50: 0.00073 mM) [Reigan 2005]; 6-[(4'-aminoimidazol-1'-yl)methyl]uracil (IC50: 0.1014 mM) [Reigan 2005]; 6-[(4'-nitroimidazol-1'-yl)methyl]uracil (IC50: 0.0138 mM) [Reigan 2005]; 1-(2-hydroxyethoxymethyl)thymine [Panova 2004]; 2,2'-O-anhydrouridine [Panova 2004]; 5-fluoro-1-(tetrahydrofur-2-yl)uracil [Panova 2004]; 1-(2''-deoxy-beta-D-threo-pentafuranosyl)thymine [Panova 2007]; 1-(2'-deoxy-beta-D-threo-pentafuranosyl)thymine [Panova 2007]; 3'-amino-3'-deoxythymidine [Panova 2007]; 3'-Deoxythymidine [Panova 2007]; 5'-azido-5'-deoxythymidine [Panova 2007]
Inhibitors (-) in Escherichia coli: 5'-bromo-5'-deoxythymidine [Panova 2007]; 5'-chloro-5'-deoxythymidine [Panova 2007]; 5'-iodo-5'-deoxythymidine [Panova 2007]; ftorafur (ftorafur is also called tegafur) [Panova 2007]; methyluridine [Panova 2007]; uridine [Panova 2007]; 5-bromo-6-(2-imino-pyrrolidin-1-yl)methyl-uracil (tightbinding stoichiometric inhibitor of recombinant Escherichia coli thymidine phosphorylase, can be used as active-site titrants for it using either thymidine or 5-nitro-2'-deoxyuridine as substrate) [Gbaj 2006]; 5-chloro-6-(2-imino-pyrrolidin-1-yl)methyluracil (tightbinding stoichiometric inhibitor of recombinant Escherichia coli thymidine phosphorylase, can be used as active-site titrants for it using either thymidine or 5-nitro-2'-deoxyuridine as substrate) [Gbaj 2006]; 6-(2-amino-imidazol-1-yl)methyl-5-bromouracil (tightbinding stoichiometric inhibitor of recombinant Escherichia coli thymidine phosphorylase, can be used as active-site titrants for it using either thymidine or 5-nitro-2'-deoxyuridine as substrate) [Gbaj 2006]; 6-(2-amino-imidazol-1-yl)methyl-5-chlorouracil (tightbinding stoichiometric inhibitor of recombinant Escherichia coli thymidine phosphorylase, can be used as active-site titrants for it using either thymidine or 5-nitro-2'-deoxyuridine as substrate) [Gbaj 2006]; 5-fluoro-6-(1H-imidazol-1-ylmethyl)pyrimidine-2,4(1H,3H)-dione [Kalman 2005]; 5-fluoro-6-([[2-hydroxy-1-(hydroxymethyl)ethyl]amino]methyl)pyrimidine-2,4(1H,3H)-dione [Kalman 2005]; 5-fluoro-6-[(4H-1,2,4-triazol-4-ylamino)methyl]pyrimidine-2,4(1H,3H)-dione [Kalman 2005]; 6-(1H-imidazol-1-ylmethyl)pyrimidine-2,4(1H,3H)-dione [Kalman 2005]; 6-(4H-1,2,4-triazol-4-ylmethyl)pyrimidine-2,4(1H,3H)-dione [Kalman 2005]; 6-([[2-hydroxy-1-(hydroxymethyl)ethyl]amino]methyl)pyrimidine-2,4(1H,3H)-dione [Kalman 2005]; 5'-O-trityl-inosine (IC50: 0.044 mM, reversible, noncompetitive inhibition with respect to thymidine and phosphate) [Liekens 2006]; 5-chloro-6-[1-(2-iminopyrrolidinyl)methyl]uracil hydrochloride [Hatano 2008]; (R)-1-[3-fluoro-2-(phosphonomethoxy)-propyl]thymine (93% inhibition at 0.01 mM) [Pomeisl 2008a]; (R)-1-[3-hydroxy-2-(phosphonomethoxy)propyl]thymine (98% inhibition at 0.01 mM) [Pomeisl 2008a]; ([(1R)-2-fluoro-1-[(5-methyl-2,6-dioxo-3,6-dihydropyrimidin-1(2H)-yl)methyl]ethoxy]methyl)phosphonic acid (98% inhibition at 0.01 mM) [Pomeisl 2008a]; ([(1R)-2-hydroxy-1-[(5-methyl-2,6-dioxo-3,6-dihydropyrimidin-1(2H)-yl)methyl]ethoxy]methyl)phosphonic acid (complete inhibition at 0.01 mM) [Pomeisl 2008a]
Inhibitors (-) in Escherichia coli: ([(1S)-2-fluoro-1-[(5-methyl-2,6-dioxo-3,6-dihydropyrimidin-1(2H)-yl)methyl]ethoxy]methyl)phosphonic acid (93% inhibition at 0.01 mM) [Pomeisl 2008a]; ([(1S)-2-hydroxy-1-[(5-methyl-2,6-dioxo-3,6-dihydropyrimidin-1(2H)-yl)methyl]ethoxy]methyl)phosphonic acid (94% inhibition at 0.01 mM) [Pomeisl 2008a]; 1-[2-(phosphonomethoxy)ethyl]thymine (complete inhibition at 0.01 mM) [Pomeisl 2008a]; [[2-(5-methyl-2,6-dioxo-3,6-dihydropyrimidin-1(2H)-yl)ethoxy]methyl]phosphonic acid (complete inhibition at 0.01 mM) [Pomeisl 2008a]; 2-mercapto-7H-pyrrolo[2,3-d]pyrimidin-4(3H)-one (25% inhibition at 0.045 mM) [Reigan 2008]; 5-chloro-6-[1-(2-iminopyrrolidinyl)methyl]uracilhydrochloride [Reigan 2008]; 6-amino-5-bromouracil [Reigan 2008, Bera 2016]; 7-deazaxanthine [Reigan 2008, Khan 2009, Bronckaers 2009b, Shahzad 2014, Uddin 2018, Iftikhar 2018, Shahzad 2019, Bera 2016, Shahzad 2020, Mumtaz 2025]; not inhibited by 5-chloro-6-methyl-3H-pyrimidin-4-one, 5-chloro-6-[1-(2-iminopyrrolidinyl)methyl]-3H-pyrimidin-4-one, 6H-imidazo[1,2-c]pyrimidin-5-one, 7H-pyrrolo[2,3-d]pyrimidin-2(1H)-one, and 7H-pyrrolo[2,3-d]pyrimidine [Reigan 2008]; xanthine (13% inhibition at 0.158 mM) [Reigan 2008]; ([(1R)-2-fluoro-1-[(5-methyl-2,4-dioxo-3,4-dihydropyrimidin-1(2H)-yl)methyl]ethoxy]methyl)phosphonic acid [Pomeisl 2007]; ([(1S)-2-fluoro-1-[(5-methyl-2,4-dioxo-3,4-dihydropyrimidin-1(2H)-yl)methyl]ethoxy]methyl)phosphonic acid [Pomeisl 2007]; ([2,2,2-trifluoro-1-[(5-fluoro-2,4-dioxo-3,4-dihydropyrimidin-1(2H)-yl)methyl]ethoxy]methyl)phosphonic acid [Pomeisl 2007]; [[(1R)-2-(5-ethyl-2,4-dioxo-3,4-dihydropyrimidin-1(2H)-yl)-1-(fluoromethyl)ethoxy]methyl]phosphonic acid [Pomeisl 2007]; [[2-(5-fluoro-2,4-dioxo-3,4-dihydropyrimidin-1(2H)-yl)ethoxy]methyl]phosphonic acid [Pomeisl 2007]; 5-fluoro-6-[(2-aminoimidazol-1-yl)methyl]uracil (i.e. AIFU, synthesis, overview, uncompetitive with respect to phosphate, acts as transition state analogs, mimicking the anionic thymine leaving group anchored by their protonated side chains to the enzyme-bound phosphate by electrostatic and H-bonding interactions, modeling of ligand binding at the active site, overview) [Jain 2010]; 3-([(1-benzyl-2-hydroxyethyl)imino]methyl)-4Hchromen-4-one [Khan 2009]; 3-([(2, 4-dichlorophenyl)imino]methyl)-4H-chromen-4-one [Khan 2009]; 3-([(2-([-(4-oxo-4H-chromen-3-yl)methylidene]amino)ethyl)imino] methyl)-4H-chromen-4-one [Khan 2009]; 3-([(2-benzoyl-4-chlorophenyl)imino]methyl)-4Hchromen-4-one [Khan 2009]
Inhibitors (-) in Escherichia coli: 3-([(2-methyl-6-nitrophenyl)imino]methyl)-4Hchromen-4-one [Khan 2009]; 3-([(3-hydroxy-2-pyridinyl)imino]methyl)-4H-chromen-4-one [Khan 2009]; 3-([(3-methoxy-4-methylphenyl)imino]methyl)-4Hchromen-4-one [Khan 2009]; 3-([(3-methylphenyl)imino]methyl)-4H-chromen-4-one [Khan 2009]; Schiff bases of 3-formylchromone as thymidine phosphorylase inhibitors, no inhibition by 3-formylchromone and 3-methyl-7-hydroxychromone, and by derivatives 3-[(4-pyridinylimino) methyl]-4H-chromen-4-one, 3-[(3-pyridinylimino) methyl]-4H-chromen-4-one, 3-([(3-methoxyphenyl)imino]methyl)-4H-chromen-4-one, 3-([(2-methoxy-4-nitrophenyl) imino] methyl)-4Hchromen-4-one, 2-([-(4-oxo-4H-chromen-3-yl) methylidene]amino)benzoic acid, 3-([(4-methylphenyl)imino]methyl)-4H-chromen-4-one, 3-([(2,6-dimethylphenyl)imino]methyl)-4H-chromen-4-one, and 3-[bis(tert-butylamino)methyl]-4H-chromen-4-one, overview [Khan 2009]; N'-[-(4-oxo-4H-chromen-3-yl)methylidene]propanohydrazide [Khan 2009]; inhibitory nucleotide derivatives, overview [Panova 2008b]; [8-(2,4-dioxo-2,3,4,6-tetrahydro-1H-pyrrolo[3,4-d]pyrimidin-1-yl)octyl]phosphonic acid [Marak 2011]; [8-(2,4-dioxo-2,3,4,7-tetrahydro-1H-pyrrolo[2,3-d]pyrimidin-1-yl)octyl]phosphonic acid [Marak 2011]; (2,4,5-trioxo-3-phenethyl-imidazolidin-1-yl)ethanoic acid [Rajabi 2011]; 1-benzyl-imidazolidine-2,4,5-trione [Rajabi 2011]; 3-(2,4,5-trioxo-3-phenethyl-imidazolidin-1-yl)-propionamide [Rajabi 2011]; 3-[3-(3-chlorobenzyl)-2,4,5-trioxo-imidazolidin-1-yl]-propionamide [Rajabi 2011]; 2-(2',5'-dihydroxyphenyl)quinazolin-4(3H)-one [Javaid 2015]; 2-(3',4'-dihydroxyphenyl)quinazolin-4(3H)-one [Javaid 2015]; 2-(3'-ethoxy-4'-hydroxyphenyl)quinazolin-4(3H)-one [Javaid 2015]; 2-(3'-hydroxy-4'-methoxyphenyl)quinazolin-4(3H)-one [Javaid 2015]; 2-(3'-hydroxyphenyl)quinazolin-4(3H)-one [Javaid 2015]; 2-(4'-hydroxyphenyl)quinazolin-4(3H)-one [Javaid 2015]; 7-deazaxanthine (non-competitive inhibition) [Javaid 2015, Javaid 2019]; cycloheximide [Javaid 2015]; 3-(anilinomethyl)-5-(4-methylphenyl)-1,3,4-oxadiazole-2(3H)-thione [Shahzad 2014]; 3-[(2,3-dimethylanilino)methyl]-5-(4-methylphenyl)-1,3,4-oxadiazole-2(3H)-thione [Shahzad 2014]; 3-[(2-chloroanilino)methyl]-5-(2-hydroxyphenyl)-1,3,4-oxadiazole-2(3H)-thione [Shahzad 2014]; 3-[(2-chloroanilino)methyl]-5-(4-chlorophenyl)-1,3,4-oxadiazole-2(3H)-thione [Shahzad 2014]; 3-[(2-chloroanilino)methyl]-5-phenyl-1,3,4-oxadiazole-2(3H)-thione [Shahzad 2014]; 3-[(2-methoxyanilino)methyl]-5-phenyl-1,3,4-oxadiazole-2(3H)-thione [Shahzad 2014]
Inhibitors (-) in Escherichia coli: 3-[(2-methylanilino)methyl]-5-(3,4,5-trimethoxyphenyl)-1,3,4-oxadiazole-2(3H)-thione [Shahzad 2014]; 3-[(3,4-dichloroanilino)methyl]-5-(4-methylphenyl)-1,3,4-oxadiazole-2(3H)-thione [Shahzad 2014]; 3-[(3,4-dimethylanilino)methyl]-5-(4-methylphenyl)-1,3,4-oxadiazole-2(3H)-thione [Shahzad 2014]; 3-[(3,4-dimethylanilino)methyl]-5-phenyl-1,3,4-oxadiazole-2(3H)-thione [Shahzad 2014]; 3-[(3-methoxyanilino)methyl]-5-(4-methylphenyl)-1,3,4-oxadiazole-2(3H)-thione [Shahzad 2014]; 3-[(3-methoxyanilino)methyl]-5-phenyl-1,3,4-oxadiazole-2(3H)-thione [Shahzad 2014]; 3-[(4-bromoanilino)methyl]-5-(2-bromophenyl)-1,3,4-oxadiazole-2(3H)-thione [Shahzad 2014]; 3-[(4-bromoanilino)methyl]-5-(4-chlorophenyl)-1,3,4-oxadiazole-2(3H)-thione [Shahzad 2014]; 3-[(4-methylanilino)methyl]-5-(4-methylphenyl)-1,3,4-oxadiazole-2(3H)-thione [Shahzad 2014]; 3-[[(2-phenylethyl)amino]methyl]-5-(3,4,5-trimethoxyphenyl)-1,3,4-oxadiazole-2(3H)-thione [Shahzad 2014]; 3-[[(4-methoxy-3'-nitro[1,1'-biphenyl]-3-yl)amino]methyl]-5-(4-methylphenyl)-1,3,4-oxadiazole-2(3H)-thione [Shahzad 2014]; 5-(2-bromophenyl)-3-[(2-chloroanilino)methyl]-1,3,4-oxadiazole-2(3H)-thione [Shahzad 2014]; 5-(2-bromophenyl)-3-[(2-methoxyanilino)methyl]-1,3,4-oxadiazole-2(3H)-thione [Shahzad 2014]; 5-(4-chlorophenyl)-3-[(2-methoxyanilino)methyl]-1,3,4-oxadiazole-2(3H)-thione [Shahzad 2014]; 5-(4-chlorophenyl)-3-[(2-methylanilino)methyl]-1,3,4-oxadiazole-2(3H)-thione [Shahzad 2014]; 5-chloro-6-[1-(2-iminopyrrolidinyl)methyl] uracil hydrochloride [Shahzad 2014]; 5-fluoro-1-(3,6,9,12,15,18,21,24-octaoxahexatriacontan-1-yl)pyrimidine-2,4(1H,3H)-dione (43% competitive inhibition at 0.04 mM) [Petaccia 2016]; 5-fluoro-1-(3,6,9,12,15,18,21-heptaoxatritriacontan-1-yl)pyrimidine-2,4(1H,3H)-dione (40% competitive inhibition at 0.04 mM) [Petaccia 2016]; 5-fluoro-1-(3,6,9,12,15,18-hexaoxatriacontan-1-yl)pyrimidine-2,4(1H,3H)-dione (38% competitive inhibition at 0.04 mM) [Petaccia 2016]; 5-fluorouracil (38% inhibition at 0.04 mM) [Petaccia 2016]; (E)-2-((2-(quinoxalin-2-yl)hydrazono)methyl)benzene-1,4-diol [Taha 2016]; (E)-2-(2-(2-chlorobenzylidene)hydrazinyl)quinoxaline [Taha 2016]; (E)-2-(2-(2-fluorobenzylidene)hydrazinyl)quinoxaline [Taha 2016]; (E)-2-(2-(3-chlorobenzylidene)hydrazinyl)quinoxaline [Taha 2016]; (E)-2-(2-(3-fluorobenzylidene)hydrazinyl)quinoxaline [Taha 2016]; (E)-2-(2-(4-fluorobenzylidene)hydrazinyl)quinoxaline [Taha 2016]; (E)-3-((2-(quinoxalin-2-yl)hydrazono)methyl)benzene-1,2-diol [Taha 2016]
Inhibitors (-) in Escherichia coli: (E)-3-((2-(quinoxalin-2-yl)hydrazono)methyl)phenol [Taha 2016]; (E)-4-((2-(quinoxalin-2-yl)hydrazono)methyl)benzene-1,2-diol [Taha 2016]; (E)-4-((2-(quinoxalin-2-yl)hydrazono)methyl)benzene-1,3-diol [Taha 2016]; (E)-4-((2-(quinoxalin-2-yl)hydrazono)methyl)phenol [Taha 2016]; (E)-4-methoxy-2-((2-(quinoxalin-2-yl)hydrazono)methyl)phenol [Taha 2016]; (E)-5-((2-(quinoxalin-2-yl)hydrazono)methyl)benzene-1,2,4-triol [Taha 2016]; (E)-5-((2-(quinoxalin-2-yl)hydrazono)methyl)benzene-2,4,6-triol [Taha 2016]; 7-deazaxanthine (docking conformation of the standard inhibitor in the active site of thymidine phosphorylase, modeling, overview. Modeling of the three-dimensional structures of piperazine derivatives) [Taha 2016]; design of benzopyrazine analogues as potent inhibitors of thymidine phosphorylase, synthesis of quinoxaline derivatives, overview. No inhibition by (E)-2-(2-(2-nitrobenzylidene)hydrazinyl)quinoxaline, (E)-2-(2-(4-nitrobenzylidene)hydrazinyl)quinoxaline, (E)-2-(2-(2-methylbenzylidene)hydrazinyl)quinoxaline, (E)-2-(2-(3-methylbenzylidene)hydrazinyl)quinoxaline, (E)-2-(2-(4-methylbenzylidene)hydrazinyl)quinoxaline, (E)-5-methoxy-2-((2-(quinoxalin-2-yl)hydrazono)methyl)phenol, (E)-2-methoxy-5-((2-(quinoxalin-2-yl)hydrazono)methyl)phenol, (E)-2-(2-(3-methoxybenzylidene)hydrazinyl)quinoxaline, (E)-2-(2-(4-methoxybenzylidene)hydrazinyl)quinoxaline, (E)-2-(2-(pyridin-3-ylmethylene)hydrazinyl)quinoxaline, (E)-2-(2-(pyridin-4-ylmethylene)hydrazinyl)quinoxaline, (E)-2-(2-((1H-indol-3-yl)methylene)hydrazinyl)quinoxaline, and (E)-2-((2-(quinoxalin-2-yl)hydrazono)methyl)phenol [Taha 2016]; 5'-O-(2'',4''-dichlorobenzoyl)-thymidine-3'-O-2'',4''-dichlorobenzoate [Javaid 2017]; 5'-O-(2''-methoxybenzoyl)-thymidine [Javaid 2017]; 5'-O-(3''-bromobenzoyl)-thymidine (competitive inhibition) [Javaid 2017]; 5'-O-(4''-bromobenzoyl)-thymidine-3'-O-4''-bromobenzoate (noncompetitive inhibition) [Javaid 2017]; 5'-O-(4''-methoxybenzoyl)-thymidine (competitive inhibition) [Javaid 2017]; 5'-O-(4''-methylbenzoyl)-thymidine (competitive inhibition) [Javaid 2017]; 7-deazaxanthine (noncompetitive inhibition) [Javaid 2017]; thymidine esters as substrate analogue inhibitors of angiogenic enzyme thymidine phosphorylase (TP) in vitro, molecular docking studies, erview. Thymidine is functionalized to develop TP inhibitors, derivatization of thymidine at C-5'/3' hydroxyl groups by reacting with different substituted benzoyl chlorides to produce corresponding esters for biological evaluation against TP activity. The pyrimidine moiety makes hydrogen bonds with Thr123, Gln156 and the bound water molecule while one of the bromobenzyl substitutions shows Pi-cation interaction with Arg171. No inhibition by 5'-O-(benzoyl)-thymidine-3'-O-benzoate, 5'-O-(4''-methyl-3''-nitrobenzoyl)-thymidine-3'-O-4''-methyl-3''-nitrobenzoate, 5'-O-(4''-methylbenzoyl)-thymidine-3'-O-4''-methylbenzoate, 5'-O-(3''-methylbenzoyl)-thymidine-3'-O-3''-methylbenzoate, 5'-O-(2''-methylbenzoyl)-thymidine-3'-O-2''-methylbenzoate, 5'-O-(3''-methoxybenzoyl)-thymidine-3'-O-3''-methoxybenzoate, 5'-O-(4''-fluorobenzoyl)-thymidine-3'-O-3''-fluorobenzoate, 5'-O-(4''-nitrobenzoyl)-thymidine-3'-O-4''-nitrobenzoate [Javaid 2017]

References:
[Barbas 1991] Barbas, C.F.; Wong, C.H. Overexpression and substrate specificity studies of phosphodeoxyribomutase and thymidine phosphorylase (1991), Bioorg. Chem., 19, 261-269.
[Schwartz 1978] Schwartz, M. Thymidine phosphorylase from Escherichia coli (1978), Methods Enzymol., 51, 442-445.
[Zimmerman 1964b] Zimmerman, M. Deoxyribosyl transfer. II. Nucleoside:pyrimidine deoxyribosyltransferase activity of three partially purified thymidine phosphorylases (1964), J. Biol. Chem., 239, 2622-2627.
[Cook 1987] Cook, W.J.; Koszalka, G.W.; Hall, W.W.; Burns, C.L.; Ealick, S.E. Crystallization and preliminary x-ray investigation of thymidine phosphorylase from Escherichia coli (1987), J. Biol. Chem., 262, 3788-3789.
[Walter 1990] Walter, M.R.; Cook, W.J.; Cole, L.B.; Short, S.A.; Koszalka, G.W.; Krenitsky, T.A.; Ealick, S.E. Three-dimensional structure of thymidine phosphorylase from Escherichia coli at 2.8 A resolution (1990), J. Biol. Chem., 265, 14016-14022.
[Krenitsky 1982] Krenitsky, T.A.; Tuttle, J.V. Correlation of substrate-stabilization patterns with proposed mechanisms for three nucleoside phosphorylases (1982), Biochim. Biophys. Acta, 703, 247-249.
[Voytek 1975] Voytek, P. Purification of thymidine phosphorylase from Escherichia coli and its photoinactivation in the presence of thymine, thymidine, and some halogenated analogs (1975), J. Biol. Chem., 250, 3660-3665.
[Finnis 1993] Finnis, C.; Dodsworth, N.; Pollitt, C.E.; Carr, G.; Sleep, D. Thymidine phosphorylase activity of platelet-derived endothelial cell growth factor is responsible for endothelial cell mitogenicity (1993), Eur. J. Biochem., 212, 201-210.
[Rick 1999] Rick, S.W.; Abashkin, Y.G.; Hilderbrandt, R.L.; Burt, S.K. Computational studies of the domain movement and the catalytic mechanism of thymidine phosphorylase (1999), Proteins, 37, 242-252.
[Focher 2001] Focher, F.; Spadari, S. Thymidine phosphorylase: a two-face janus in anticancer chemotherapy (2001), Curr. Cancer Drug Targets, 1, 141-153.
[Mendieta 2004] Mendieta, J.; Martin-Santamaria, S.; Priego, E.M.; Balzarini, J.; Camarasa, M.J.; Perez-Perez, M.J.; Gago, F. Role of histidine-85 in the catalytic mechanism of thymidine phosphorylase as assessed by targeted molecular dynamics simulations and quantum mechanical calculations (2004), Biochemistry, 43, 405-414.
[McNally 2003] McNally, V.A.; Gbaj, A.; Douglas, K.T.; Stratford, I.J.; Jaffar, M.; Freeman, S.; Bryce, R.A. Identification of a novel class of inhibitor of human and Escherichia coli thymidine phosphorylase by in silico screening (2003), Bioorg. Med. Chem. Lett., 13, 3705-3709.
[Liekens 2004] Liekens, S.; Hernandez, A.I.; Ribatti, D.; De Clercq, E.; Camarasa, M.J.; Perez-Perez, M.J.; Balzarini, J. The nucleoside derivative 5'-O-trityl-inosine (KIN59)suppresses thymidine phosphorylase-triggered angiogenesis via a noncompetitive mechanism of action (2004), J. Biol. Chem., 279, 29598-29605.
[Reigan 2005] Reigan, P.; Edwards, P.N.; Gbaj, A.; Cole, C.; Barry, S.T.; Page, K.M.; Ashton, S.E.; Luke, R.W.; Douglas, K.T.; Stratford, I.J.; Jaffar, M.; Bryce, R.A.; Freeman, S. Aminoimidazolylmethyluracil analogues as potent inhibitors of thymidine phosphorylase and their bioreductive nitroimidazolyl prodrugs (2005), J. Med. Chem., 48, 392-402.
[Panova 2004] Panova, N.G.; Shcheveleva, E.V.; Alexeev, C.S.; Mukhortov, V.G.; Zuev, A.N.; Mikhailov, S.N.; Esipov, R.S.; Chuvikovsky, D.V.; Miroshnikov, A.I. Use of 4-thiouridine and 4-thiothymidine in studies on pyrimidine nucleoside phosphorylases (2004), Mol. Biol., 38, 770-776.
[Panova 2007] Panova, N.G.; Alexeev, C.S.; Kuzmichov, A.S.; Shcheveleva, E.V.; Gavryushov, S.A.; Polyakov, K.M.; Kritzyn, A.M.; Mikhailov, S.N.; Esipov, R.S.; Miroshnikov, A.I. Substrate specificity of Escherichia coli thymidine phosphorylase (2007), Biochemistry, 72, 21-28.
[Gbaj 2006] Gbaj, A.; Edwards, P.N.; Reigan, P.; Freeman, S.; Jaffar, M.; Douglas, K.T. Thymidine phosphorylase from Escherichia coli: tight-binding inhibitors as enzyme active-site titrants (2006), J. Enzyme Inhib. Med. Chem., 21, 69-73.
[Kalman 2005] Kalman, T.I.; Lai, L. 6-Substituted 5-fluorouracil derivatives as transition state analogue inhibitors of thymidine phosphorylase (2005), Nucleosides Nucleotides Nucleic Acids, 24, 367-373.
[Liekens 2006] Liekens, S.; Balzarini, J.; Hernandez, A.I.; De Clercq, E.; Priego, E.M.; Camarasa, M.J.; Perez-Perez, M.J. Thymidine phosphorylase is noncompetitively inhibited by 5-O-trityl-inosine (KIN59) and related compounds (2006), Nucleosides Nucleotides Nucleic Acids, 25, 975-980.
[Hatano 2008] Hatano, A.; Harano, A.; Takigawa, Y.; Naramoto, Y.; Toda, K.; Nakagomi, Y.; Yamada, H. Kinetic parameters and recognition of thymidine analogues with varying functional groups by thymidine phosphorylase (2008), Bioorg. Med. Chem., 16, 3866-3870.
[Pomeisl 2008a] Pomeisl, K.; Holy, A.; Votruba, I.; Pohl, R. Syntheses of N3-substituted thymine acyclic nucleoside phosphonates and a comparison of their inhibitory effect towards thymidine phosphorylase (2008), Bioorg. Med. Chem. Lett., 18, 1364-1367.
[Reigan 2008] Reigan, P.; Gbaj, A.; Stratford, I.J.; Bryce, R.A.; Freeman, S. Xanthine oxidase-activated prodrugs of thymidine phosphorylase inhibitors (2008), Eur. J. Med. Chem., 43, 1248-1260.
[Pomeisl 2007] Pomeisl, K.; Votruba, I.; Holy, A.; Pohl, R. Syntheses of pyrimidine acyclic nucleoside phosphonates as potent inhibitors of thymidine phosphorylase (PD-ECGF) from SD-lymphoma (2007), Nucleosides Nucleotides Nucleic Acids, 26, 1025-1028.
[Jain 2010] Jain, H.V.; Rasheed, R.; Kalman, T.I. The role of phosphate in the action of thymidine phosphorylase inhibitors: implications for the catalytic mechanism (2010), Bioorg. Med. Chem. Lett., 20, 1648-1651.
[Khan 2009] Khan, K.M.; Ambreen, N.; Hussain, S.; Perveen, S.; Choudhary, M.I. Schiff bases of 3-formylchromone as thymidine phosphorylase inhibitors (2009), Bioorg. Med. Chem., 17, 2983-2988.
[Bronckaers 2009b] Bronckaers, A.; Gago, F.; Balzarini, J.; Liekens, S. The dual role of thymidine phosphorylase in cancer development and chemotherapy (2009), Med. Res. Rev., 29, 903-953.
[Panova 2008b] Panova, N.; Alexeev, C.; Polyakov, K.; Gavryushov, S.; Kritzyn, A.; Mikhailov, S. Substrate specificity of thymidine phosphorylase of E. coli: role of hydroxyl groups (2008), Nucleosides Nucleotides Nucleic Acids, 27, 1211-1214.
[Marak 2011] Marak, D.; Otmar, M.; Votruba, I.; Dracinsky, M.; Krecmerova, M. 8-Aza-7,9-dideazaxanthine acyclic nucleoside phosphonate inhibitors of thymidine phosphorylase (2011), Bioorg. Med. Chem. Lett., 21, 652-654.
[Serra 2011] Serra, I.; Serra, C.D.; Rocchietti, S.; Ubiali, D.; Terreni, M. Stabilization of thymidine phosphorylase from Escherichia coli by immobilization and post immobilization techniques (2011), Enzyme Microb. Technol., 49, 52-58.
[Rajabi 2011] Rajabi, M.; Mansell, D.; Freeman, S.; Bryce, R.A. Structure-activity relationship of 2,4,5-trioxoimidazolidines as inhibitors of thymidine phosphorylase (2011), Eur. J. Med. Chem., 46, 1165-1171.
[Ding 2011] Ding, Q.; Ou, L.; Wei, D.; Wei, X. Optimum induction of recombinant thymidine phosphorylase and its application (2011), Nucleosides Nucleotides Nucleic Acids, 30, 360-368.
[Javaid 2015] Javaid, S.; Saad, S.M.; Perveen, S.; Khan, K.M.; Choudhary, M.I. 2-Arylquinazolin-4(3H)-ones: A novel class of thymidine phosphorylase inhibitors (2015), Bioorg. Chem., 63, 142-151.
[Shahzad 2014] Shahzad, S.A.; Yar, M.; Bajda, M.; Jadoon, B.; Khan, Z.A.; Naqvi, S.A.; Shaikh, A.J.; Hayat, K.; Mahmmod, A.; Mahmood, N.; Filipek, S. Synthesis and biological evaluation of novel oxadiazole derivatives: a new class of thymidine phosphorylase inhibitors as potential anti-tumor agents (2014), Bioorg. Med. Chem., 22, 1008-1015.
[Petaccia 2016] Petaccia, M.; Gentili, P.; Besker, N.; DAbramo, M.; Giansanti, L.; Leonelli, F.; La Bella, A.; Gradella Villalva, D.; Mancini, G. Kinetics and mechanistic study of competitive inhibition of thymidine phosphorylase by 5-fluoruracil derivatives (2016), Colloids Surf. B Biointerfaces, 140, 121-127.
[Xiong 2014] Xiong, S.; Wang, Y.; Wang, X.; Wang, J.; Li, J.; Zhang, G.; Zhang, R.; Xie, L.; Wang, H. Enzymatic synthesis of 2-deoxyuridine by whole cell catalyst co-expressing uridine phosphorylase and thymidine phosphorylase through auto-induction system (2014), J. Biosci. Bioeng., 118, 723-727.
[Serra 2013] Serra, I.; Bavaro, T.; Cecchini, D.; Daly, S.; Albertini, A.; Terreni, M.; Ubiali, D. A comparison between immobilized pyrimidine nucleoside phosphorylase from Bacillus subtilis and thymidine phosphorylase from Escherichia coli in the synthesis of 5-substituted pyrimidine 2'-deoxyribonucleosides (2013), J. Mol. Catal. B, 95, 16-22.
[Taha 2016] Taha, M.; Ismail, N.H.; Imran, S.; Rahim, F.; Wadood, A.; Al Muqarrabun, L.M.; Khan, K.M.; Ghufran, M.; Ali, M. In silico binding analysis and SAR elucidations of newly designed benzopyrazine analogs as potent inhibitors of thymidine phosphorylase (2016), Bioorg. Chem., 68, 80-89 .
[Javaid 2017] Javaid, S.; Ishtiaq, M.; Shaikh, M.; Hameed, A.; Choudhary, M.I. Thymidine esters as substrate analogue inhibitors of angiogenic enzyme thymidine phosphorylase in vitro (2017), Bioorg. Chem., 70, 44-56 .
[Uddin 2018] Uddin, I.; Taha, M.; Rahim, F.; Wadood, A. Synthesis and molecular docking study of piperazine derivatives as potent inhibitor of thymidine phosphorylase (2018), Bioorg. Chem., 78, 324-331 .
[Iftikhar 2018] Iftikhar, F.; Yaqoob, F.; Tabassum, N.; Jan, M.S.; Sadiq, A.; Tahir, S.; Batool, T.; Niaz, B.; Ansari, F.L.; Choudhary, M.I.; Rashid, U. Design, synthesis, in-vitro thymidine phosphorylase inhibition, in-vivo antiangiogenic and in-silico studies of C-6 substituted dihydropyrimidines (2018), Bioorg. Chem., 80, 99-111 .
[Shahzad 2019] Shahzad, S.A.; Yar, M.; Khan, Z.A.; Shahzadi, L.; Naqvi, S.A.R.; Mahmood, A.; Ullah, S.; Shaikh, A.J.; Sherazi, T.A.; Bale, A.T.; Kukulowicz, J.; Bajda, M. Identification of 1,2,4-triazoles as new thymidine phosphorylase inhibitors future anti-tumor drugs (2019), Bioorg. Chem., 85, 209-220 .
[Zaman 2019a] Zaman, K.; Rahim, F.; Taha, M.; Wadood, A.; Adnan Ali Shah, S.; Gollapalli, M.; Ullah, F.; Ahmed, A. Synthesis, thymidine phosphorylase, angiogenic inhibition and molecular docking study of isoquinoline derivatives (2019), Bioorg. Chem., 89, 102999 .
[Taha 2020] Taha, M.; Aldhamin, E.A.J.; Almandil, N.B.; Anouar, E.H.; Uddin, N.; Alomari, M.; Rahim, F.; Adalat, B.; Ibrahim, M.; Nawaz, F.; Iqbal, N.; Alghanem, B.; Altolayyan, A.; Khan, K.M. Synthesis of indole based acetohydrazide analogs Their in vitro and in silico thymidine phosphorylase studies (2020), Bioorg. Chem., 98, 103745 .
[Bera 2016] Bera, H.; Chigurupati, S. Recent discovery of non-nucleobase thymidine phosphorylase inhibitors targeting cancer (2016), Eur. J. Med. Chem., 124, 992-1003 .
[Javaid 2019] Javaid, S.; Shaikh, M.; Fatima, N.; Choudhary, M.I. Natural compounds as angiogenic enzyme thymidine phosphorylase inhibitors in vitro biochemical inhibition, mechanistic, and in silico modeling studies (2019), PLoS ONE, 14, e0225056 .
[Korol 2023] Korol, N.; Holovko-Kamoshenkova, O.M.; Slivka, M.; Pallah, O.; Onysko, M.Y.; Kryvovyaz, A.; Boyko, N.V.; Yaremko, O.V.; Mariychuk, R. Synthesis, biological evaluation and molecular docking studies of novel series of bis-1,2,4-triazoles as thymidine phosphorylase inhibitor (2023), Adv. Appl. Bioinform. Chem., 16, 93-102.
[Shahzad 2020] Shahzad, S.A.; Sarfraz, A.; Yar, M.; Khan, Z.A.; Naqvi, S.A.R.; Naz, S.; Khan, N.A.; Farooq, U.; Batool, R.; Ali, M. Synthesis, evaluation of thymidine phosphorylase and angiogenic inhibitory potential of ciprofloxacin analogues Repositioning of ciprofloxacin from antibiotic to future anticancer drugs (2020), Bioorg. Chem., 100, 103876.
[Petaccia 2021] Petaccia, M.; Giansanti, L.; Wilson, J.N.; Lee, H.; Battista, S.; Mancini, G. Fluorescent molecular rotors as sensors for the detection of thymidine phosphorylase (2021), Bioorg. Med. Chem., 29, 115881.
[Cui 2023] Cui, T.M.; Altaf, M.; Aldarhami, A.; Bazaid, A.S.; Saeedi, N.H.; Alkayyal, A.A.; Alshabrmi, F.M.; Ali, F.; Aladhadh, M.; Khan, M.Y.; Alsaiari, A.A.; Ma, Y.R. Dihydropyrimidone derivatives as thymidine phosphorylase inhibitors Inhibition kinetics, cytotoxicity, and molecular docking (2023), Molecules, 28, 3634.
[Javaid 2020] Javaid, S.; Saad, S.M.; Zafar, H.; Malik, R.; Khan, K.M.; Choudhary, M.I.; Rahman, A.U. Thymidine phosphorylase and prostrate cancer cell proliferation inhibitory activities of synthetic 4-hydroxybenzohydrazides In vitro, kinetic, and in silico studies (2020), PLoS ONE, 15, e0227549.
[Mumtaz 2025] Mumtaz, S.; Rahim, F.; Hussain, R.; Khan, S.; Abid, O.U.R.; Sardar, A.; Iqbal, T.; Islam, M.S.; Almutairi, T.M. Insight into invitro thymidine phosphorylase and in silico molecular docking studies identification of hybrid thiazole bearing Schiff base derivatives (2025), Z. Naturforsch. C J. Biosci., 80, 549-562.